MGAT5 (Homo sapiens): relations recorded in KEGG
The pairs below are inferred automatically from reactions and complexes. Any citations are for those, not for the pair itself.

MGAT5 catalyses a step that follows the step catalysed by B3GLCT; B4GALT5; ENTPD3; EXTL3; GBGT1; GCNT3; GCNT4; GXYLT1; GYS2; LFNG; MGAT5B; OGT; PLOD3; PNPT1; POGLUT1; POMGNT1.
MGAT5 catalyses a step that precedes the step catalysed by AK3; B3GLCT; ENTPD3; ENTPD5; EXTL3; GBGT1; GCNT3; GCNT4; GXYLT1; LFNG; MGAT5B; OGT; PLOD3; PNPT1; POGLUT1; POMGNT1.